Pathway figure: Biogenesis of piRNAs in flies begins in the nucleus and initiates the ping-ping cycle in the cytoplasm
Paper: The piRNA Pathway Guards the Germline Genome Against Transposable Elements. Katalin Fejes Tóth, et al. Adv Exp Med Biol. ;886:51-77. PMC4991928, F3
Text mining of the figure suggests these Drosophila melanogaster genes: aub, Hen1, AGO3

Caption: Biogenesis of piRNAs in flies begins in the nucleus and initiates the ping-ping cycle in the cytoplasm. (a) Precursor transcripts originating from piRNA clusters that contain anti-sense TE sequences are exported from the nucleus and processed into smaller fragments, possibly by the mitochondrial-associated endonuclease, Zucchini. (b) AUB binds precursor piRNA fragments with a preference for fragments that contain a 5′ terminal uracil (1U). Mature primary piRNAs are generated when an unknown 3′ ≥ 5′ exonuclease trims the precursor piRNA fragment bound to AUB and HEN1 catalyzes the 2-O methylation of the piRNA 3′ end. (c) When mRNA of active transposons is exported from the nucleus, AUB piRNA anneals to complementary sequences within the mRNA and cleaves the transcript. (d) The cleaved transcript is loaded into AGO3, followed by trimming and 2′ O-methylation of its 3′ end, to generate mature secondary piRNA. (e) AGO3 loaded with the secondary piRNA is believed to target and cleave newly generated precursor transcripts that are loaded into AUB to initiate a new round of Ping-Pong
